Organism: Homo sapiens
Source: iPTMnet

Substrates (methylation sites) (2):
- TP53 (tumor protein p53): K370 (UniProt); PMID 17108971
- RB1 (RB transcriptional corepressor 1): K810 (UniProt); K860 (UniProt); PMID 22787429, 20870719

Enzyme: SMYD2 (SET and MYND domain containing 2)
